MIBiG BGC0000934: 5-acetyl-5,10-dihydrophenazine-1-carboxylic acid, 5-(2-hydroxyacetyl)-5,10-dihydrophenazine-1-carboxylic acid, endophenazine A1, endophenazine F and 1 more

Organism: Kitasatospora sp. HKI 714 (NCBI taxon 1485014)
Biosynthetic class: other, phenazine
Locus: KJ207079.1
Annotation: completeness complete, quality questionable.

Compounds
- 5-acetyl-5,10-dihydrophenazine-1-carboxylic acid: C15H12N2O3, 268.0848 Da; SMILES CC(=O)N1C2=CC=CC=C2NC2=C1C=CC=C2C(O)=O; bioactivity: antibacterial; database ids npatlas:NPA014023
- 5-(2-hydroxyacetyl)-5,10-dihydrophenazine-1-carboxylic acid: C15H12N2O4, 284.0797 Da; SMILES OCC(=O)N1C2=CC=CC=C2NC2=C1C=CC=C2C(O)=O; bioactivity: antibacterial, antifungal; database ids npatlas:NPA013457
- endophenazine A1: C18H16N2O3, 308.1161 Da; SMILES C\C(CO)=C/CC1=CC=CC2=NC3=CC=CC(C(O)=O)=C3N=C12; bioactivity: antibacterial; database ids npatlas:NPA018141
- endophenazine F: C23H24N2O3, 376.1787 Da; SMILES CC(C)=CCN1C2=CC=CC(C(O)=O)=C2N=C2C(CC=C(C)C)=CC(=O)C=C12; bioactivity: antibacterial, antifungal; database ids npatlas:NPA015423
- endophenazine G: C18H16N2O3, 308.1161 Da; SMILES CC(C)(O)\C=C\C1=CC=CC2=NC3=CC=CC(C(O)=O)=C3N=C12; bioactivity: antibacterial, antifungal; database ids npatlas:NPA011461

Genes, in cluster order
- epaA (AHW81460.1; 303 aa, + strand): EpaA. predicted role: biosynthetic; domains orf2_PTase
- epaB (AHW81461.1; 345 aa, + strand): EpaB
- epaC (AHW81462.1; 353 aa, + strand): EpaC
- epaD (AHW81463.1; 416 aa, + strand): EpaD
- epaE (AHW81464.1; 360 aa, + strand): EpaE
- epaF (AHW81465.1; 352 aa, + strand): EpaF
- epaG (AHW81466.1; 391 aa, + strand): EpaG. predicted role: biosynthetic; domains Chal_sti_synt_N
- epaH (AHW81467.1; 51 aa, - strand): EpaH
- epaI (AHW81468.1; 207 aa, - strand): EpaI
- epaJ (AHW81469.1; 160 aa, - strand): EpaJ. predicted role: biosynthetic; domains phzB
- epaK (AHW81470.1; 231 aa, - strand): EpaK
- epaL (AHW81471.1; 278 aa, - strand): EpaL
- epaM (AHW81472.1; 670 aa, - strand): EpaM
- epaN (AHW81473.1; 207 aa, - strand): EpaN. predicted role: biosynthetic, additional
- epaO (AHW81474.1; 391 aa, - strand): EpaO
- epaP (AHW81475.1; 162 aa, - strand): EpaP. predicted role: biosynthetic; domains phzB
- epaQ (AHW81476.1; 421 aa, - strand): EpaQ. predicted role: biosynthetic, additional; domains Pyr_redox_2
- epaR (AHW81477.1; 107 aa, - strand): EpaR
- epaS (AHW81478.1; 305 aa, - strand): EpaS. predicted role: regulatory
- epaT (AHW81479.1; 431 aa, + strand): EpaT
- epaU (AHW81480.1; 361 aa, + strand): EpaU
- AHW81481.1 (595 aa, + strand): hypothetical protein. predicted role: transport
- AHW81482.1 (569 aa, + strand): hypothetical protein. predicted role: transport

References: PMID 24617951, PMID 17103476, PMID 17474781, PMID 17543953